Clec16a: innate immunity interactions
Curated in InnateDB. Organism: Mus musculus.

Clec16a interacts with Tal1 (physical association; Clec16a dna). chromatin immunoprecipitation assay, hematopoietic progenitor cell, hematopoietic cell line, PMID 19346495